An enzyme

[Reaction]
  pyridoxine + NADP+ = pyridoxal + NADPH + H+

[Reactions in KEGG]
  Pyridoxine + NADP+ <=> Pyridoxal + NADPH + H+ (R01708)

[Substrates]
  pyridoxine; NADP+

[Products]
  pyridoxal; NADPH; H+

[Pathways]
  Vitamin B6 metabolism (map00750)
  Metabolic pathways (map01100)
  Microbial metabolism in diverse environments (map01120)

The enzyme described above: pyridoxine 4-dehydrogenase
EC 1.1.1.65
Class: Oxidoreductases > Acting on the CH-OH group of donors > With NAD+ or NADP+ as acceptor
Systematic name: pyridoxine:NADP+ 4-oxidoreductase
Also called: pyridoxin dehydrogenase; pyridoxol dehydrogenase; pyridoxine dehydrogenase

[Comment]
  Also oxidizes pyridoxine phosphate.

[Orthologs]
  pyridoxine 4-dehydrogenase (K05275): budding yeast YPR127W; Arabidopsis PLR1; E. coli pdxI

[History]
  EC 1.1.1.65 created 1965, modified 1976

[References]
  HOLZER H and SCHNEIDER S. [Purification and characterization of a TPN-dependent pyridoxol dehydrogenase from brewers yeast.] Biochim Biophys Acta 48:71-6 (1961) PMID:13715611
